Streptomycin
Homo sapiens, Comparative Toxicogenomics Database, MeSH D013307

Interactions in context:
- [Penicillins co-treated with Streptomycin] results in increased expression of HOXB9 mRNA (PMID 31711903)
- [Penicillins co-treated with Streptomycin] results in increased expression of PAX3 mRNA (PMID 31711903)
- RNR1 gene mutant form results in increased susceptibility to Streptomycin (PMID 12037390, 15141753)
- RNR1 gene SNP results in increased susceptibility to Streptomycin (PMID 12031626)
- RNR1 protein mutant form results in increased susceptibility to Streptomycin (PMID 9391883)
- [Penicillins co-treated with Streptomycin] results in increased expression of TCF15 mRNA (PMID 31711903)
- Streptomycin inhibits the reaction [Lipopolysaccharides results in increased expression of TNF protein] (PMID 17699551)
- [Penicillins co-treated with Streptomycin] results in increased expression of UNCX mRNA (PMID 31711903)

Effects on cell and tissue processes:
- Streptomycin results in increased negative regulation of glutathione peroxidase activity, in Epidermis, Melanocytes, Cell Line (PMID 38740103)
- Streptomycin results in increased negative regulation of melanin biosynthetic process, in Epidermis, Melanocytes, Cell Line (PMID 38740103)
- Streptomycin results in increased positive regulation of catalase activity, in Epidermis, Melanocytes, Cell Line (PMID 38740103)
- Streptomycin results in increased positive regulation of superoxide dismutase activity, in Epidermis, Melanocytes, Cell Line (PMID 38740103)
